Curated chemical-gene interactions, Comparative Toxicogenomics Database
Organism: Homo sapiens

Interactions in context:
- [[CYP2D6 gene polymorphism results in decreased activity of CYP2D6 protein] which results in decreased metabolism of Clonidine] which results in decreased chemical synthesis of the compound (PMID 31585114, 31585114)
- [CYP2D6 protein results in increased metabolism of Clonidine] which results in increased chemical synthesis of the compound (PMID 31585114)

Compound: 4-hydroxyclonidine (MeSH C060689)
